OptFlux repository model iCY1106: Metabolism of Cofactors and Vitamins:Vitamin B6 metabolism
Organism: an organism that the file does not name
5 reactions and 5 genes.

1. pyridoxine kinase, EC 2.7.1.35
   adenosine 5'-triphosphate + pyridoxal -> adenosine 5'-diphosphate + pyridoxal 5'-phosphate  (cytoplasm)
   Genes: MA-189-123

2. pyridoxine 4-dehydrogenase, EC 1.1.1.65
   H+ + NADPH + pyridoxal -> NADP+ + pyridoxine  (cytoplasm)

3. no ec
   L-alanine + 2-oxobutanoate + glycolaldehyde -> pyridoxine  (cytoplasm)

4. Pyridoxine synthesise/glutamine amidotransferase, EC 4.-.-.-, 2.6.-.-
   d-glyceraldehyde 3-phosphate + d-ribulose 5-phosphate + l-glutamine -> 3 H2O + orthophosphate + l-glutamate + pyridoxal 5'-phosphate  (cytoplasm)
   Genes: (MA-120-112) or (MA-213-168) or (MA-334-405)

5. Pyridoxine synthesise, EC 4.-.-.-
   d-glyceraldehyde 3-phosphate + l-glutamine + d-ribulose 5-phosphate -> orthophosphate + 3 H2O + l-glutamate + pyridoxal 5'-phosphate  (mitochondrion)
   Genes: MA-182-63

Genes: MA-189-123, MA-120-112, MA-213-168, MA-334-405, MA-182-63